Acyl chain remodelling of PE

Organism: Homo sapiens
Source: Reactome R-HSA-1482839; GO: phosphatidylethanolamine acyl-chain remodeling (GO:0036152)

In the acyl chain remodelling pathway (Lands cycle), phosphatidylethanolamine (PE) is hydrolyzed by phopholipases and subsequently reacylated by acyltransferases. These cycles modify the fatty acid composition of glycerophospholipids to generate diverse molecules asymmetrically distributed in the cell membrane (Ghomashchi et al. 2010, Singer et al. 2002, Cao et al. 2008, Zhao et al. 2008, Hishikawa et al. 2008).
PMID: 12359733, 20705608, 18195019, 18458083, 18287005

Parent pathway: Glycerophospholipid biosynthesis

Steps, following the curated links (steps without a link are placed after those that make their inputs), forming a cycle whose starting point here is arbitrary:

Step 1. 1-acyl LPE is acylated to PE by LPEAT
Reaction: 1-acyl LPE [endoplasmic reticulum membrane] + acyl-CoA [cytosol] => PE [endoplasmic reticulum membrane] + CoA-SH [cytosol]
Enzyme or catalyst: LPEAT [endoplasmic reticulum membrane], 1-acylglycerol-3-phosphate O-acyltransferase activity (EC 2.3.1.51)
At the endoplasmic reticulum (ER) membrane, lysophospholipid acyltransferases acylate 1-acyl lysophosphatidylethanolamine (LPE) to form phosphatidylethanolamine (PE). The lysophospholipid acyltransferases involved are: lysophospholipid acyltransferase 1 (MBOAT1) aka LPEAT1 (Gijon et al. 2008, Hishikawa et al. 2008); lysophospholipid acyltransferase LPCAT4 (LPCAT4) aka LPEAT2 (Cao et al. 2008, Ye et al., 2005); lysophospholipid acyltransferase 2 (MBOAT2) aka LPCAT4 (Hishikawa et al. 2008, Gijon et al. 2008); lysophospholipid acyltransferase 5 (LPCAT3) (Hishikawa et al. 2008, Zhao et al. 2008, Gijon et al. 2008, Jain et al. 2009, Kazachkov et al. 2008).
Where:
  1-acyl LPE = 1-acyl-sn-glycero-3-phosphoethanolamine
  PE = phosphatidylethanolamine zwitterion
  CoA-SH = coenzyme A(4-)
  LPEAT = any of MBOAT1, MBOAT2, LPCAT3, LPCAT4
PMID: 18781350, 18195019, 18772128, 18458083, 18287005, 19351971
Next: step 2, step 4, step 6, step 5
Leads on, in another pathway, to: PE is methylated to PC by PEMT (in Synthesis of PC); PE is converted to PS by PTDSS2 (in Synthesis of PS)

Step 2. PE is hydrolyzed to 2-acyl LPE by PLA2[4]
Reaction: PE [endoplasmic reticulum membrane] + H2O [cytosol] => 2-acyl LPE [endoplasmic reticulum membrane] + LCFA(-) [endoplasmic reticulum membrane]
Enzyme or catalyst: PLA2(4) [cytosol], glycerophospholipid phospholipase A1 activity (EC 3.1.1.32)
At the endoplasmic reticulum (ER) membrane, phosphatidylethanolamine (PE) is hydrolyzed, and has one of its acyl chains cleaved off by cytosolic phospholipase A2 alpha/delta/epsilon/zeta (PLA2G4A/D/E/F) (Ghomashchi et al. 2010). This produces 2-acyl lysophosphatidylethanolamine (LPE). Cytosolic phospholipase A2 enzymes show not only PLA2 hydrolyzing activity to form the 1-acyl lysophospholipid but also have a degree of PLA1 activity, producing a 2-acyl lysophospholipid.
Where:
  2-acyl LPE = 2-acyl-sn-glycero-3-phosphoethanolamine
  LCFA(-) = long-chain fatty acid anion
  PLA2(4) = any of PLA2G4A:Ca2+, PLA2G4D, PLA2G4E, PLA2G4F
  PLA2G4A:Ca2+ = complex of 2 Ca2+, PLA2G4A
PMID: 20705608
Follows, from another pathway: CDP-ETA and DAG are converted to PE by CEPT1/EPT1 (in Synthesis of PE); PE transports from the mitochondrial membrane to the ER (in Synthesis of PE)
Next: step 3
Leads on, in another pathway, to: 2-acyl LPE is hydrolyzed to GPETA by PLA2G4C (in Hydrolysis of LPE)

Step 3. 2-acyl LPE is acylated to PE by LPEAT
Reaction: 2-acyl LPE [endoplasmic reticulum membrane] + acyl-CoA [cytosol] => PE [endoplasmic reticulum membrane] + CoA-SH [cytosol]
Enzyme or catalyst: LPEAT [endoplasmic reticulum membrane], 2-acylglycerol-3-phosphate O-acyltransferase activity (EC 2.3.1.52)
At the endoplasmic reticulum (ER) membrane, lysophospholipid acyltransferases acylate 2-acyl lysophosphatidylethanolamine (LPE) to form phosphatidylethanolamine (PE). The lysophospholipid acyltransferases involved are: lysophospholipid acyltransferase 1 (MBOAT1) aka LPEAT1 (Gijon et al. 2008, Hishikawa et al. 2008); lysophospholipid acyltransferase LPCAT4 (LPCAT4) aka LPEAT2 (Cao et al. 2008, Ye et al. 2005); lysophospholipid acyltransferase 2 (MBOAT2) aka LPCAT4 (Hishikawa et al. 2008, Gijon et al. 2008); lysophospholipid acyltransferase 5 (LPCAT3) (Hishikawa et al. 2008, Zhao et al. 2008, Gijon et al. 2008, Jain et al. 2009, Kazachkov et al. 2008).
PMID: 18781350, 18772128, 18195019, 18458083, 18287005, 19351971
Next: step 2, step 4, step 6, step 5
Leads on, in another pathway, to: PE is methylated to PC by PEMT (in Synthesis of PC); PE is converted to PS by PTDSS2 (in Synthesis of PS)

Step 4. PE is hydrolyzed to 1-acyl LPE by PLA2[2]
Reaction: PE [endoplasmic reticulum membrane] + H2O [cytosol] => 1-acyl LPE [endoplasmic reticulum membrane] + LCFA(-) [endoplasmic reticulum membrane]
Enzyme or catalyst: PLA2(2) [cytosol], A2-type glycerophospholipase activity (EC 3.1.1.4)
At the endoplasmic reticulum (ER) membrane, phosphatidylethanolamine (PE) is hydrolyzed, and has one of its acyl chains cleaved off, by phospholipase A2 to form 1-acyl lysophosphatidylethanolamine (LPE). The phospholipases are either cytosolic phospholipase A2 alpha/beta/delta/epsilon/zeta (PLA2G(4A/B/D/E/F) (Ghosh et al. 2006, Yamashita et al. 2009, Yamashita et al. 1999, Ghomashchi et al. 2010), 85 kDa calcium-independent phospholipase A2 (PLA2G6) (Larsson et al. 1998, Ma et al. 1999, Larsson Forsell et al. 1999), group XVI phospholipase A2 (PLA2G16) (Duncan et al. 2008), or Phospholipase B-like 1 (PLBD1) (Xu et al. 2009). PLBD1 acts as a phospholipase A2 but in addition has the propensity to hydrolyze the lysophospholipid formed in its initial reaction.
Where:
  PLA2(2) = any of PLA2G4A:Ca2+, PLA2G4B, PLA2G4D, PLA2G4E, PLA2G4F, PLA2G6, PLA2G16 (PLAAT3), PLBD1
PMID: 9417066, 20705608, 10336645, 10092647, 15944408, 16617059, 19501189, 19019078, 18614531
Follows, from another pathway: CDP-ETA and DAG are converted to PE by CEPT1/EPT1 (in Synthesis of PE); PE transports from the mitochondrial membrane to the ER (in Synthesis of PE)
Next: step 1
Leads on, in another pathway, to: 1-acyl LPE is hydrolyzed to GPETA by PLA2G4C (in Hydrolysis of LPE)

Step 5. PE is hydrolyzed to 1-acyl LPE by PLA2[3]
Reaction: PE [endoplasmic reticulum membrane] + H2O [cytosol] => 1-acyl LPE [endoplasmic reticulum membrane] + LCFA(-) [endoplasmic reticulum membrane]
Enzyme or catalyst: PLA2(3) [endoplasmic reticulum membrane], A2-type glycerophospholipase activity (EC 3.1.1.4)
At the endoplasmic reticulum (ER) membrane, phosphatidylethanolamine (PE) is hydrolyzed, and has one of its acyl chains cleaved off, by membrane-associated phospholipase A2 gamma 2A, (PLA2G2A) or by calcium-independent phospholipase A2-gamma (PNPLA8), to form 1-acyl lysophosphatidylethanolamine (LPE) (Murakami et al. 2005, Kramer et al. 1989, Singer et al. 2002).
Where:
  PLA2(3) = any of PNPLA8, PLA2G2A:Ca2+
  PLA2G2A:Ca2+ = complex of PLA2G2A, Ca2+
PMID: 15695510, 12359733, 2925633
Follows, from another pathway: CDP-ETA and DAG are converted to PE by CEPT1/EPT1 (in Synthesis of PE); PE transports from the mitochondrial membrane to the ER (in Synthesis of PE)
Next: step 1
Leads on, in another pathway, to: 1-acyl LPE is hydrolyzed to GPETA by PLA2G4C (in Hydrolysis of LPE)

Step 6. PE is hydrolyzed to 2-acyl LPE by PLA2G4C
Reaction: PE [endoplasmic reticulum membrane] + H2O [cytosol] => 2-acyl LPE [endoplasmic reticulum membrane] + LCFA(-) [endoplasmic reticulum membrane]
Enzyme or catalyst: PLA2G4C [endoplasmic reticulum membrane], glycerophospholipid phospholipase A1 activity (EC 3.1.1.32)
At the endoplasmic reticulum (ER) membrane, phosphatidylethanolamine (PE) is hydrolyzed, and has one of its acyl chains cleaved off by membrane-associated phospholipase A2 gamma 2A, PLA2G2A, to form 2-acyl lysophosphatidylethanolamine (LPE) (Yamashita et al. 2005, Ghomashchi et al. 2010, Yamashita et al. 2009). Cytosolic phospholipase A2 enzymes show not only PLA2 hydrolyzing activity to form the 1-acyl lysophospholipid but also have a degree of PLA1 activity, producing a 2-acyl lysophospholipid.
PMID: 20705608, 15944408, 19501189
Follows, from another pathway: CDP-ETA and DAG are converted to PE by CEPT1/EPT1 (in Synthesis of PE); PE transports from the mitochondrial membrane to the ER (in Synthesis of PE)
Next: step 3
Leads on, in another pathway, to: 2-acyl LPE is hydrolyzed to GPETA by PLA2G4C (in Hydrolysis of LPE)

Step 7. HRASLS transfer acyl group from PC to PE to form NAPE
Reaction: PE + PC => NAPE + LysoPtdCho
Compartment: endoplasmic reticulum membrane
Enzyme or catalyst: HRASLS [cytosol], acyltransferase activity (EC 2.3)
The H-RAS-like suppressor (HRASLS) subfamily consists of five enzymes (1–5) in humans that share sequence homology with lecithin:retinol acyltransferase (LRAT). All HRASLS members possess in vitro phospholipid metabolizing abilities including phospholipase A1/2 (PLA1/2) activities and O-acyltransferase activities for the remodeling of glycerophospholipid acyl chains (Golczak et al. 2012), as well as N-acyltransferase activities for the production of N-acylphosphatidylethanolamines (Mardian et al. 2015). Acyl chain remodelling can play a key role in regulating triglyceride accumulation and energy expenditure in adipocytes, making this process a potential target for treatment of metabolic disorders causing obesity. The example here describes the N-acyltransferase activity of HRASLSs for the production of N-acylphosphatidylethanolamines (NAPEs) (Uyama et al. 2012).
Where:
  PC = 1,2-diacyl-sn-glycero-3-phosphocholine
  NAPE = N-acylphosphatidylethanolamine
  LysoPtdCho = 1-O-acyl-sn-glycero-3-phosphocholine
  HRASLS = any of HRASLS2 (PLAAT2), PLA2G16 (PLAAT3), RARRES3 (PLAAT4), HRASLS (PLAAT1), Ca (PLAAT5)
PMID: 26503625, 22605381, 22825852
Follows, from another pathway: PE transports from the mitochondrial membrane to the ER (in Synthesis of PE); CDP-Cho and DAG are converted to PC by CEPT1 at the ER membrane (in Synthesis of PC)
Next: step 8

Step 8. ABHD4 hydrolyses NAPE
Reaction: NAPE [endoplasmic reticulum membrane] + H2O [cytosol] => GPAEA [endoplasmic reticulum membrane] + acyl group [endoplasmic reticulum membrane]
Enzyme or catalyst: ABHD4 [endoplasmic reticulum membrane], hydrolase activity (EC 3)
Abhydrolase domain-containing protein 4 (ABHD4) is a regulator of endocannabinoid signalling and suppressor of tumor growth. Its physiological substrates are both N-acyl phosphatidylethanolamine (NAPE) and a wide range of lysoNAPEs. Shown here, ANHD4 mediates the hydrolysis of NAPE to glycerophospho-arachidonyl ethanolamine (GPAEA), an endocannabanoid (Simon & Cravatt 2006).
Where:
  GPAEA = N-arachidonoylphosphatidylethanolamine
PMID: 16818490

Step 9. PE is hydrolyzed to 1-acyl LPE by PLA2[16]
Reaction: PE [plasma membrane] + H2O [extracellular region] => 1-acyl LPE [plasma membrane] + LCFA(-) [plasma membrane]
Enzyme or catalyst: PLA2(16) [extracellular region], A2-type glycerophospholipase activity (EC 3.1.1.4)
Negative regulators: PLA2R1(21-?) [extracellular region]
At the plasma membrane, phosphatidylethanolamine (PE) is hydrolyzed, removing one of its acyl groups, to 1-acyl phosphatidylethanolamine (LPE) by secretory phospholipase A2 proteins (Singer et al. 2002, Ishizaki et al. 1999). These include: Group IB (PLA2G1B) (Grataroli et al. 1982); Group IIA (PLA2G2A) (Seilhamer et al. 1989); Group IID (PLA2G2D) (Ishizaki et al. 1999); Group IIE (PLA2G2E) (Suzuki et al. 2000); Group IIF (PLA2G2F) (Valentin et al. 2000); Group III (PLA2G3) (Murakami et al. 2003, Murakami et al. 2005); Calcium-dependent Group V (PLA2G5) (Chen et al. 1994); Group X (PLA2G10) (Cupillard et al. 1997, Pan et al. 2002); and Group XIIA (PLA2G12A) (Gelb et al. 2000, Murakami et al. 2003).
Where:
  PLA2(16) = any of PLA2G1B:Ca2+, PLA2G2A:Ca2+, PLA2G2D:Ca2+, PLA2G2E:Ca2+, PLA2G2F:Ca2+, PLA2G3:Ca2+, PLA2G5:Ca2+, PLA2G10:Ca2+, PLA2G12A:Ca2+
  PLA2G1B:Ca2+ = complex of Ca2+, PLA2G1B
  PLA2G2D:Ca2+ = complex of Ca2+, PLA2G2D
  PLA2G2E:Ca2+ = complex of Ca2+, PLA2G2E
  PLA2G2F:Ca2+ = complex of Ca2+, PLA2G2F
  PLA2G3:Ca2+ = complex of Ca2+, PLA2G3
  PLA2G5:Ca2+ = complex of Ca2+, PLA2G5
  PLA2G10:Ca2+ = complex of Ca2+, PLA2G10
  PLA2G12A:Ca2+ = complex of Ca2+, PLA2G12A
PMID: 9188469, 12359733, 15863501, 7060561, 10455175, 2925608, 11112443, 12522102, 11830583, 8300559, 11031251, 10681567, 12161451

Members (29): ABHD4, LPCAT3, LPCAT4, MBOAT1, MBOAT2, PLA2G10, PLA2G12A, PLA2G1B, PLA2G2A, PLA2G2D, PLA2G2E, PLA2G2F, PLA2G3, PLA2G4A, PLA2G4B, PLA2G4C, PLA2G4D, PLA2G4E, PLA2G4F, PLA2G5, PLA2G6, PLA2R1, PLAAT1, PLAAT2, PLAAT3, PLAAT4, PLAAT5, PLBD1, PNPLA8